Relations of Homo sapiens UTRN in Comparative Toxicogenomics Database, through Pathway Commons
Pathway Commons computed the links between genes from records about chemicals. Many just mean that two genes share a chemical or a treatment in the cited papers.

UTRN has its expression controlled by EGF [PMID 24758408]; NOG [PMID 27188386].
UTRN has its state changed by CXCL8 [PMID 25435355, 28238931]; HSPA1A [PMID 25435355, 31730894].
UTRN is affected by (-)-epigallocatechin 3-gallate [PMID 22079256]; 17beta-estradiol [PMID 24758408]; 2,3,7,8-tetrachlorodibenzodioxine [PMID 20106945, 21632981, 32109520, 33387578]; 4,4'-sulfonyldiphenol [PMID 31601247, 34186270]; Bisphenol B [PMID 34186270]; Resveratrol [PMID 22028826, 22795790]; Riluzole [PMID 22028826]; aflatoxin B1 [PMID 19770486, 22100608, 30157460]; all-trans-retinoic acid [PMID 23724009]; apigenin [PMID 22028826]; aristolochic acid A [PMID 33212167]; benzo[a]pyrene [PMID 19770486, 20064835, 20106945, 21632981, 21715664, 25435355 and 1 more]; benzo[a]pyrene diol epoxide I [PMID 19150397, 20382639]; bisphenol A [PMID 31601247, 34186270]; butanal [PMID 26079696]; cadmium atom [PMID 23369406]; caffeine [PMID 35688186]; chromium(6+) [PMID 30690063]; chrysin [PMID 22028826]; cisplatin [PMID 27392435]; clorgyline [PMID 22028826]; clothianidin [PMID 31626844]; copper(II) oxide [PMID 22077320]; cyclosporin A [PMID 20106945, 25562108]; dicrotophos [PMID 28302478].
UTRN is affected by dorsomorphin [PMID 27188386]; equilin [PMID 22028826]; ethyl methanesulfonate [PMID 23649840]; gallic acid [PMID 34408198]; hesperetin [PMID 22028826]; ivermectin [PMID 32959892]; kaempferol [PMID 22028826]; leflunomide [PMID 22028826]; methyl methanesulfonate [PMID 23649840]; nabumetone [PMID 22028826]; ozone [PMID 35430440]; paracetamol [PMID 21420995]; pentanal [PMID 26079696]; phenazopyridine [PMID 22028826]; phenylmercury acetate [PMID 26272509, 27188386]; piperine [PMID 22028826]; potassium chromate [PMID 22079256, 22714537]; quinolin-8-ol [PMID 21632981]; succimer [PMID 26378955]; thiabendazole [PMID 22028826]; trichostatin A [PMID 24935251, 26272509, 27188386]; valproic acid [PMID 23179753, 24383497, 25979313, 26272509, 27188386]; vorinostat [PMID 27188386]; zinc dichloride.